A KEGG ortholog group

## Reactions catalysed
- 2-Deoxy-5-keto-D-gluconic acid + ATP <=> 2-Deoxy-5-keto-D-gluconic acid 6-phosphate + ADP (R05661)

## Pathways
- Inositol phosphate metabolism (map00562)
- Metabolic pathways (map01100)
- Microbial metabolism in diverse environments (map01120)

## Functional classification
- Enzymes > 2. Transferases > 2.7  Transferring phosphorus-containing groups > 2.7.1  Phosphotransferases with an alcohol group as acceptor > 2.7.1.92  this ortholog

The ortholog described above: 5-dehydro-2-deoxygluconokinase
KEGG ortholog K03338
Symbol: iolC
EC: 2.7.1.92

## Genes in model organisms
- Bacillus subtilis subsp. subtilis 168: iolC

## Cross-references
- COG: COG0524
- GO: 0047590

## References
- Yoshida K et al. myo-Inositol catabolism in Bacillus subtilis. J Biol Chem 283:10415-24 (2008) doi:10.1074/jbc.M708043200
